tRNA modification GTPase MnmE (gene MNME, UniProt Q1JH22, HMDBP13542)

Organism: Streptococcus pyogenes MGAS10270
EC: 3.6.-.-
Specific function: Exhibits a very high intrinsic GTPase hydrolysis rate. Involved in the addition of a carboxymethylaminomethyl (cmnm) group at the wobble position (U34) of certain tRNAs, forming tRNA-cmnm(5)s(2)U34.
Domains: MMR_HSR1 (PF01926), TrmE_N (PF10396), MnmE_helical (PF12631)

Associated metabolites:
Formyltetrahydrofolate

Gene Ontology:
Biological process: tRNA modification
Cellular component: cytoplasm
Molecular function: metal ion binding; GTPase activity; GTP binding

References:
PMID 16636287